One subsystem of iUMN146_1321, a genome-scale metabolic model of Escherichia coli UM146: 172 reactions and 148 genes.

1. Arabinose-5-phosphate isomerase, EC 5.3.1.13
   D-Ribulose 5-phosphate <-> D-Arabinose 5-phosphate  (cytosol)
   Genes: UM146_00395 or gutQ

2. Alpha-amylase
   1,4-alpha-D-glucan -> Maltohexaose  (cytosol)
   Genes: UM146_07545

3. Amylomaltase (maltohexaose), EC 2.4.1.25
   Maltose + Maltohexaose -> D-Glucose + Maltoheptaose  (cytosol)
   Genes: malQ

4. D-glucose O-acetyltransferase, EC 2.3.1.79
   Acetyl-CoA + D-Glucose <-> 6-Acetyl-D-glucose + CoA  (cytosol)
   Genes: UM146_15065

5. Xylose isomerase, EC 5.3.1.5
   D-Glucose <-> D-Fructose  (cytosol)
   Genes: UM146_17995

6. Hexokinase (D-fructose:ATP), EC 2.7.1.1, 2.7.1.4
   ATP + D-Fructose -> ADP + D-Fructose 6-phosphate + H+  (cytosol)
   Genes: UM146_15385

7. Allulose 6-phosphate epimerase, EC 5.1.3.-
   Allulose 6-phosphate <-> D-Fructose 6-phosphate  (cytosol)
   Genes: UM146_20655

8. D-fructose 6-phosphate phosphatase
   D-Fructose 6-phosphate + H2O -> D-Fructose + Phosphate  (cytosol)
   Genes: UM146_13540

9. Mannose-6-phosphate isomerase, EC 5.3.1.8
   D-Mannose 6-phosphate <-> D-Fructose 6-phosphate  (cytosol)
   Genes: UM146_09090

10. Mannitol-1-phosphate 5-dehydrogenase, EC 1.1.1.17
   D-Mannitol 1-phosphate + NAD+ <-> D-Fructose 6-phosphate + H+ + NADH  (cytosol)
   Genes: UM146_18145

11. Sorbitol-6-phosphate dehydrogenase, EC 1.1.1.140
   NAD+ + D-Sorbitol 6-phosphate <-> D-Fructose 6-phosphate + H+ + NADH  (cytosol)
   Genes: UM146_03065

12. Maltodextrin glucosidase (maltoheptaose), EC 3.2.1.20
   H2O + Maltoheptaose -> D-Glucose + Maltohexaose  (cytosol)
   Genes: UM146_15345

13. Maltodextrin glucosidase (maltohexaose), EC 3.2.1.20
   H2O + Maltohexaose -> D-Glucose + Maltopentaose  (cytosol)
   Genes: UM146_15345

14. Amylomaltase (maltopentaose), EC 2.4.1.25
   Maltose + Maltopentaose -> D-Glucose + Maltohexaose  (cytosol)
   Genes: malQ

15. Maltodextrin phosphorylase (maltohexaose), EC 2.4.1.1
   Maltohexaose + Phosphate <-> D-Glucose 1-phosphate + Maltopentaose  (cytosol)
   Genes: UM146_17145

16. Maltodextrin phosphorylase (maltopentaose), EC 2.4.1.1
   Maltopentaose + Phosphate <-> D-Glucose 1-phosphate + Maltotetraose  (cytosol)
   Genes: UM146_17145

17. Phosphoglucomutase, EC 5.4.2.2, 5.4.2.8, 5.4.2.5
   D-Glucose 1-phosphate <-> D-Glucose 6-phosphate  (cytosol)
   Genes: UM146_03125 or UM146_14115

18. Alpha,alpha-trehalose-phosphate synthase (UDP-forming), EC 2.4.1.15
   D-Glucose 6-phosphate + UDPglucose -> H+ + Alpha,alpha'-Trehalose 6-phosphate + UDP  (cytosol)
   Genes: UM146_07680

19. Trehalose-6-phosphate hydrolase, EC 3.2.1.93, 3.2.1.122
   H2O + Alpha,alpha'-Trehalose 6-phosphate -> D-Glucose 6-phosphate + D-Glucose  (cytosol)
   Genes: UM146_21460

20. Trehalose-phosphatase, EC 3.1.3.12
   H2O + Alpha,alpha'-Trehalose 6-phosphate -> Phosphate + Trehalose  (cytosol)
   Genes: UM146_07680

21. Alpha,alpha-trehalase, EC 3.2.1.28
   H2O + Trehalose -> 2 D-Glucose  (cytosol)
   Genes: treF

22. Maltodextrin phosphorylase (maltoheptaose), EC 2.4.1.1
   Maltoheptaose + Phosphate <-> D-Glucose 1-phosphate + Maltohexaose  (cytosol)
   Genes: UM146_17145

23. UDPglucose--hexose-1-phosphate uridylyltransferase, EC 2.7.7.12
   Alpha-D-Galactose 1-phosphate + UDPglucose <-> D-Glucose 1-phosphate + UDPgalactose  (cytosol)
   Genes: UM146_13865

24. UDPglucose 4-epimerase, EC 5.1.3.2
   UDPglucose <-> UDPgalactose  (cytosol)
   Genes: UM146_13860

25. Amylomaltase (maltotetraose), EC 2.4.1.25
   Maltose + Maltotetraose -> D-Glucose + Maltopentaose  (cytosol)
   Genes: malQ

26. Maltodextrin glucosidase (maltopentaose), EC 3.2.1.20, 3.2.1.74
   H2O + Maltopentaose -> D-Glucose + Maltotetraose  (cytosol)
   Genes: UM146_15345

27. Maltodextrin glucosidase (maltotetraose)
   H2O + Maltotetraose -> D-Glucose + Maltotriose  (cytosol)
   Genes: UM146_15345

28. Amylomaltase (maltotriose), EC 2.4.1.25
   Maltose + Maltotriose -> D-Glucose + Maltotetraose  (cytosol)
   Genes: malQ

29. Maltodextrin glucosidase (maltotriose), EC 3.2.1.20
   H2O + Maltotriose -> D-Glucose + Maltose  (cytosol)
   Genes: UM146_15345

30. Maltose O-acetyltransferase, EC 2.3.1.79
   Acetyl-CoA + Maltose <-> Acetyl-maltose + CoA  (cytosol)
   Genes: UM146_15065

31. Alpha-amylase (periplasm)
   1,4-alpha-D-glucan -> Maltohexaose  (periplasm)
   Genes: malS

32. Arbutin 6-phosphate glucohydrolase, EC 3.2.1.86
   Arbutin 6-phosphate + H2O -> D-Glucose 6-phosphate + Hydroquinone  (cytosol)
   Genes: UM146_02015

33. Acetyl-CoA:acetoacetyl-CoA transferase, EC 2.8.3.9, 2.8.3.8
   Acetoacetate + Acetyl-CoA -> Acetoacetyl-CoA + Acetate  (cytosol)
   Genes: UM146_05695 and UM146_05690

34. N-acetylmuramate 6-phosphate hydrolase, EC 4.2.1.126
   N-acetylmuramate 6-phosphate + H2O -> N-Acetyl-D-glucosamine 6-phosphate + D-Lactate  (cytosol)
   Genes: murQ

35. N-acetylglucosamine-6-phosphate deacetylase, EC 3.5.1.25
   N-Acetyl-D-glucosamine 6-phosphate + H2O -> Acetate + D-Glucosamine 6-phosphate  (cytosol)
   Genes: nagA

36. Glucosamine-6-phosphate deaminase, EC 3.5.99.6
   D-Glucosamine 6-phosphate + H2O -> D-Fructose 6-phosphate + Ammonium  (cytosol)
   Genes: nagB

37. N-acetylmannosamine 6-phosphate epimerase, EC 5.1.3.9
   N-Acetyl-D-mannosamine 6-phosphate <-> N-Acetyl-D-glucosamine 6-phosphate  (cytosol)
   Genes: UM146_00290

38. N-Acetylneuraminate lyase, EC 4.1.3.3
   N-Acetylneuraminate -> N-Acetyl-D-mannosamine + Pyruvate  (cytosol)
   Genes: UM146_00280

39. N-acetyl-D-mannosamine kinase, EC 2.7.1.60
   N-Acetyl-D-mannosamine + ATP -> N-Acetyl-D-mannosamine 6-phosphate + ADP + H+  (cytosol)
   Genes: UM146_00295

40. 2-dehydro-3-deoxy-6-phosphogalactonate aldolase, EC 4.1.2.21, 4.1.2.55
   2-Dehydro-3-deoxy-D-galactonate 6-phosphate <-> Glyceraldehyde 3-phosphate + Pyruvate  (cytosol)
   Genes: UM146_18655

41. Tagatose-bisphosphate aldolase, EC 4.1.2.40
   D-Tagatose 1,6-biphosphate <-> Dihydroxyacetone phosphate + Glyceraldehyde 3-phosphate  (cytosol)
   Genes: (UM146_00700 and kbaY) or (UM146_06315 and gatY)

42. L-fuculose 1-phosphate aldolase, EC 4.1.2.17
   L-Fuculose 1-phosphate <-> Dihydroxyacetone phosphate + L-Lactaldehyde  (cytosol)
   Genes: UM146_02875 or UM146_02565

43. Glycerol-3-phosphate dehydrogenase (NADP), EC 1.1.1.94
   Glycerol 3-phosphate + NADP+ <-> Dihydroxyacetone phosphate + H+ + NADPH  (cytosol)
   Genes: gpsA

44. Rhamnulose-1-phosphate aldolase, EC 4.1.2.19
   L-Rhamnulose 1-phosphate <-> Dihydroxyacetone phosphate + L-Lactaldehyde  (cytosol)
   Genes: UM146_19735

45. Lactaldehyde dehydrogenase, EC 1.2.1.22
   H2O + L-Lactaldehyde + NAD+ -> 2 H+ + L-Lactate + NADH  (cytosol)
   Genes: UM146_09930

46. Lacaldehyde reductase (S-propane-1,2-diol forming), EC 1.1.1.77
   H+ + L-Lactaldehyde + NADH <-> (S)-Propane-1,2-diol + NAD+  (cytosol)
   Genes: UM146_02570

47. Methylisocitrate lyase, EC 4.1.3.30
   Methylisocitrate <-> Pyruvate + Succinate  (cytosol)
   Genes: prpB

48. Propanoyl-CoA: succinate CoA-transferase, EC 2.8.3.1
   Propanoyl-CoA + Succinate -> Propionate (n-C3:0) + Succinyl-CoA  (cytosol)
   Genes: UM146_01945

49. Acetate-CoA ligase (ADP-forming), EC 6.2.1.13
   ATP + CoA + Propionate (n-C3:0) -> ADP + Phosphate + Propanoyl-CoA  (cytosol)
   Genes: UM146_20540

50. 2-methylcitrate synthase, EC 2.3.3.5
   H2O + Oxaloacetate + Propanoyl-CoA -> 2-Methylcitrate + CoA + H+  (cytosol)
   Genes: UM146_15620

51. 2-methylcitrate dehydratase, EC 4.2.1.79
   2-Methylcitrate -> Cis-2-Methylaconitate + H2O  (cytosol)
   Genes: prpD

52. 2-methylisocitrate dehydratase, EC 4.2.1.99
   Cis-2-Methylaconitate + H2O <-> Methylisocitrate  (cytosol)
   Genes: UM146_23395

53. Phosphate acetyltransferase, EC 2.3.1.8, 2.3.1.222
   Phosphate + Propanoyl-CoA -> CoA + Propanoyl phosphate  (cytosol)
   Genes: UM146_05325

54. Propionate kinase, EC 2.7.2.15
   ADP + Propanoyl phosphate <-> ATP + Propionate (n-C3:0)  (cytosol)
   Genes: UM146_00755

55. Methylmalonyl-CoA mutase
   Succinyl-CoA -> (S)-Methylmalonyl-CoA  (cytosol)
   Genes: UM146_01945

56. Methylmalonyl-CoA mutase, EC 5.4.99.2
   Succinyl-CoA -> (R)-Methylmalonyl-CoA  (cytosol)
   Genes: UM146_01945

57. Adenosine hydrolase, EC 3.2.2.8, 3.2.2.7, 3.2.2.1
   Adenosine + H2O -> Adenine + D-Ribose  (cytosol)
   Genes: UM146_22920

58. Ribokinase, EC 2.7.1.15
   ATP + D-Ribose -> ADP + H+ + Alpha-D-Ribose 5-phosphate  (cytosol)
   Genes: UM146_18950

59. Phosphopentomutase, EC 5.4.2.7, 5.4.2.2
   Alpha-D-Ribose 1-phosphate <-> Alpha-D-Ribose 5-phosphate  (cytosol)
   Genes: UM146_16955 or UM146_22675

60. Ribose 5-phosphate phosphatase
   H2O + Alpha-D-Ribose 5-phosphate -> Phosphate + D-Ribose  (cytosol)
   Genes: UM146_13540

61. Alcohol dehydrogenase (glycerol), EC 1.1.1.72, 1.1.1.21
   D-Glyceraldehyde + H+ + NADH <-> Glycerol + NAD+  (cytosol)
   Genes: UM146_15565

62. Glycerol dehydrogenase, EC 1.1.1.6
   Glycerol + NAD+ -> Dihydroxyacetone + H+ + NADH  (cytosol)
   Genes: gldA

63. Dihydroxyacetone phosphotransferase, EC 2.7.1.121
   Dihydroxyacetone + Phosphoenolpyruvate -> Dihydroxyacetone phosphate + Pyruvate  (cytosol)
   Genes: UM146_11060 and UM146_11065 and UM146_11070 and UM146_04545 and UM146_04540

64. Glycerol kinase, EC 2.7.1.30
   ATP + Glycerol -> ADP + Glycerol 3-phosphate + H+  (cytosol)
   Genes: glpK

65. Glycerol-3-phosphatase, EC 3.1.3.2, 3.1.3.21
   Glycerol 3-phosphate + H2O -> Glycerol + Phosphate  (cytosol)
   Genes: UM146_13540

66. Aldehyde dehydrogenase (propanal, NADP)
   H2O + NADP+ + Propanal -> 2 H+ + NADPH + Propionate (n-C3:0)  (cytosol)
   Genes: UM146_18100

67. Aldehyde dehydrogenase (butanal, NAD)
   Butanal + H2O + NAD+ -> Butyrate (n-C4:0) + 2 H+ + NADH  (cytosol)

68. Acetyl-CoA:butyrate-CoA transferase, EC 2.8.3.8
   Acetyl-CoA + Butyrate (n-C4:0) -> Acetate + Butanoyl-CoA  (cytosol)
   Genes: UM146_05695 and UM146_05690

69. Allose kinase, EC 2.7.1.55
   D-Allose + ATP -> ADP + D-Allose 6-phosphate + H+  (cytosol)
   Genes: UM146_20650

70. Allose 6-phosphate isomerase, EC 5.3.1.6
   D-Allose 6-phosphate <-> Allulose 6-phosphate  (cytosol)
   Genes: UM146_20685

71. Allantoate amidohydrolase, EC 3.5.3.9
   Allantoate + 2 H2O + 2 H+ -> CO2 + 2 Ammonium + (-)-Ureidoglycolate  (cytosol)
   Genes: UM146_14780

72. Ureidoglycolate dehydrogenase, EC 1.1.1.154, 1.1.1.350
   NAD+ + (-)-Ureidoglycolate -> H+ + NADH + Oxalureate  (cytosol)
   Genes: UM146_14775

73. Altronate hydrolase, EC 4.2.1.7
   D-Altronate -> 2-Dehydro-3-deoxy-D-gluconate + H2O  (cytosol)
   Genes: UM146_00860

74. 2-dehydro-3-deoxygluconokinase, EC 2.7.1.45, 2.7.1.178
   2-Dehydro-3-deoxy-D-gluconate + ATP -> 2-Dehydro-3-deoxy-D-gluconate 6-phosphate + ADP + H+  (cytosol)
   Genes: UM146_17785

75. L-arabinose isomerase, EC 5.3.1.4, 5.3.1.5
   L-Arabinose <-> L-Ribulose  (cytosol)
   Genes: UM146_23095

76. L-ribulokinase (L-ribulose), EC 2.7.1.16
   ATP + L-Ribulose -> ADP + H+ + L-Ribulose 5-phosphate  (cytosol)
   Genes: UM146_23100

77. L-ribulose-phosphate 4-epimerase, EC 5.1.3.4
   L-Ribulose 5-phosphate <-> D-Xylulose 5-phosphate  (cytosol)
   Genes: sgaE or sgbE or araD

78. L-ascorbate 6-phosphate lactonase, EC 3.1.1.-
   L-ascorbate-6-phosphate + H2O -> 3-keto-L-gulonate-6-phosphate + H+  (cytosol)
   Genes: UM146_21200

79. 3-keto-L-gulonate 6-phosphate decarboxylase, EC 4.1.1.85
   3-keto-L-gulonate-6-phosphate + H+ -> CO2 + L-Xylulose 5-phosphate  (cytosol)
   Genes: ulaD or sgbH

80. L-xylulose 5-phosphate 3-epimerase, EC 5.-.-.-, 5.1.3.22
   L-Xylulose 5-phosphate -> L-Ribulose 5-phosphate  (cytosol)
   Genes: UM146_21225

81. Cytidine hydrolase, EC 3.2.2.3, 3.2.2.8
   Cytidine + H2O -> Cytosine + D-Ribose  (cytosol)
   Genes: rihB or rihA or UM146_22920

82. Diacetylchitobiose-6-phosphate hydrolase
   Diacetylchitobiose-6-phosphate + H2O -> N-Acetyl-D-glucosamine 6-phosphate + N-Acetyl-D-glucosamine  (cytosol)
   Genes: UM146_08480

83. 2,3-diaminopropionate amonnia lyase, EC 4.3.1.15
   2,3-diaminopropionate + H2O -> 2 Ammonium + Pyruvate  (cytosol)
   Genes: UM146_02165

84. Dihydropteridine reductase, EC 1.5.1.34
   6,7-Dihydropteridine + 3 H+ + NADPH -> NADP+ + 5,6,7,8-tetrahydropteridine  (cytosol)
   Genes: UM146_14625 Closed in the default model.

85. Dihydropteridine reductase (NADH), EC 1.5.1.34
   6,7-Dihydropteridine + 3 H+ + NADH -> NAD+ + 5,6,7,8-tetrahydropteridine  (cytosol)
   Genes: UM146_14625 Closed in the default model.

86. 2,5-diketo-D-gluconate reductase
   2,5-diketo-D-gluconate + H+ + NADPH -> 2-Dehydro-L-gulonate + NADP+  (cytosol)
   Genes: dkgB or dkgA

87. 2-Dehydro-L-gulonate reductase to gluconate (NADH)
   2-Dehydro-L-gulonate + H+ + NADH -> D-Gluconate + NAD+  (cytosol)
   Genes: UM146_17935

88. 5-dehydro-D-gluconate reductase, EC 1.1.1.69
   5-Dehydro-D-gluconate + H+ + NADPH <-> D-Gluconate + NADP+  (cytosol)
   Genes: UM146_21590

89. Gluconokinase, EC 2.7.1.12
   ATP + D-Gluconate -> 6-Phospho-D-gluconate + ADP + H+  (cytosol)
   Genes: idnK or gntK

90. 2-Dehydro-L-gulonate reductase to gluconate (NADPH)
   2-Dehydro-L-gulonate + H+ + NADPH -> D-Gluconate + NADP+  (cytosol)
   Genes: UM146_17935

91. 2-dehydro-L-gulonate reductase (NADH)
   2-Dehydro-L-gulonate + H+ + NADH -> L-Idonate + NAD+  (cytosol)
   Genes: UM146_17935

92. L-idonate 5-dehydrogenase, EC 1.1.1.264, 1.1.1.366
   5-Dehydro-D-gluconate + H+ + NADH <-> L-Idonate + NAD+  (cytosol)
   Genes: UM146_21595

93. 2-dehydro-L-gulonate reductase (NADPH)
   2-Dehydro-L-gulonate + H+ + NADPH -> L-Idonate + NADP+  (cytosol)
   Genes: UM146_17935

94. 2,5-diketo-D-gluconate reductase (NADH)
   2,5-diketo-D-gluconate + H+ + NADH -> 5-Dehydro-D-gluconate + NAD+  (cytosol)
   Genes: UM146_17935

95. L-indonate 5-dehydrogenase (NADP), EC 1.1.1.264
   5-Dehydro-D-gluconate + H+ + NADPH -> L-Idonate + NADP+  (cytosol)
   Genes: UM146_21595

96. 2,5-diketo-D-gluconate reductase (NADPH), EC 1.1.1.215
   2,5-diketo-D-gluconate + H+ + NADPH -> 5-Dehydro-D-gluconate + NADP+  (cytosol)
   Genes: UM146_17935

97. 2,3 dioxo-L-gulonate reductase, EC 1.1.1.130
   2,3-Dioxo-L-gulonate + H+ + NADH -> 3-Dehydro-L-gulonate + NAD+  (cytosol)
   Genes: UM146_18045

98. 3-keto-L-gulonate kinase, EC 2.7.1.53
   3-Dehydro-L-gulonate + ATP -> 3-keto-L-gulonate-6-phosphate + ADP + H+  (cytosol)
   Genes: UM146_18080

99. D(-)-tartrate dehydratase, EC 4.2.1.81
   D-tartrate -> H2O + Oxaloacetate  (cytosol)
   Genes: UM146_09095

100. L-fucose isomerase, EC 5.3.1.3
   L-Fucose <-> L-fuculose  (cytosol)
   Genes: fucI

101. L-fuculokinase, EC 2.7.1.51
   ATP + L-fuculose -> ADP + L-Fuculose 1-phosphate + H+  (cytosol)
   Genes: UM146_02550

102. Fructose-1-phosphate kinase, EC 2.7.1.56
   ATP + D-Fructose 1-phosphate -> ADP + D-Fructose 1,6-bisphosphate + H+  (cytosol)
   Genes: fruK

103. Glycerol-2-phosphate phosphatase, EC 3.1.3.19
   Glycerol 2-phosphate + H2O -> Glycerol + Phosphate  (cytosol)
   Genes: UM146_04035

104. Glycerol 2-phosphate phosphatase (periplasmic), EC 3.1.3.19
   Glycerol 2-phosphate + H2O -> Glycerol + Phosphate  (periplasm)
   Genes: aphA

105. Glucarate dehydratase, EC 4.2.1.40
   D-Glucarate -> 5-Dehydro-4-deoxy-D-glucarate + H2O  (cytosol)
   Genes: UM146_02630 or UM146_02635

106. 5-dehydro-4-deoxyglucarate aldolase, EC 4.1.2.20
   5-Dehydro-4-deoxy-D-glucarate -> 2-Hydroxy-3-oxopropanoate + Pyruvate  (cytosol)
   Genes: UM146_00720

107. Hydroxypyruvate isomerase, EC 5.3.1.22
   Hydroxypyruvate <-> 2-Hydroxy-3-oxopropanoate  (cytosol)
   Genes: UM146_14815

108. Tartronate semialdehyde reductase, EC 1.1.1.60
   2-Hydroxy-3-oxopropanoate + H+ + NADH <-> (R)-Glycerate + NAD+  (cytosol)
   Genes: UM146_14810 or garR

109. Galactitol-1-phosphate dehydrogenase, EC 1.1.1.251
   Galactitol 1-phosphate + NAD+ <-> H+ + NADH + D-Tagatose 6-phosphate  (cytosol)
   Genes: UM146_06335

110. Phosphofructokinase, EC 2.7.1.11, 2.7.1.144, 2.7.1.56
   ATP + D-Tagatose 6-phosphate -> ADP + H+ + D-Tagatose 1,6-biphosphate  (cytosol)
   Genes: UM146_19810

111. Galactarate dehydratase, EC 4.2.1.42
   D-Galactarate -> 5-Dehydro-4-deoxy-D-glucarate + H2O  (cytosol)
   Genes: UM146_00710

112. L-galactonate oxidoreductase, EC 1.1.1.
   L-Galactonate + NAD+ -> H+ + NADH + D-Tagaturonate  (cytosol)
   Genes: UM146_22545

113. Glucuronate isomerase (D-galacturonate), EC 5.3.1.12
   D-Galacturonate <-> D-Tagaturonate  (cytosol)
   Genes: UM146_00855

114. Tagaturonate reductase, EC 1.1.1.58
   D-Altronate + NAD+ <-> H+ + NADH + D-Tagaturonate  (cytosol)
   Genes: UM146_09410

115. Galactonate dehydratase, EC 4.2.1.140, 4.2.1.6
   D-Galactonate -> 2-Dehydro-3-deoxy-D-galactonate + H2O  (cytosol)
   Genes: UM146_18650

116. 2-dehydro-3-deoxygalactonokinase, EC 2.7.1.58, 2.7.1.178
   2-Dehydro-3-deoxy-D-galactonate + ATP -> 2-Dehydro-3-deoxy-D-galactonate 6-phosphate + ADP + H+  (cytosol)
   Genes: UM146_18660

117. Aldose-1-epimerase, EC 5.1.3.3
   Beta D-Galactose -> D-Galactose  (periplasm)
   Genes: galM

118. A-galactosidase (melibiose), EC 3.2.1.22
   H2O + Melibiose -> D-Galactose + D-Glucose  (cytosol)
   Genes: UM146_20835

119. Galactokinase, EC 2.7.1.6
   ATP + D-Galactose <-> ADP + Alpha-D-Galactose 1-phosphate + H+  (cytosol)
   Genes: UM146_06570 or UM146_13870

120. Glucuronate isomerase (D-glucuronate), EC 5.3.1.12
   D-Glucuronate <-> D-Fructuronate  (cytosol)
   Genes: UM146_00855

121. Mannonate oxidoreductase, EC 1.1.1.57
   D-Mannonate + NAD+ <-> D-Fructuronate + H+ + NADH  (cytosol)
   Genes: UM146_22300

122. Hydroxypyruvate reductase (NADH), EC 1.1.1.26, 1.1.1.29, 1.1.1.81
   H+ + Hydroxypyruvate + NADH -> (R)-Glycerate + NAD+  (cytosol)
   Genes: UM146_12160 or UM146_17935

123. Hydroxypyruvate reductase (NADPH), EC 1.1.1.79, 1.1.1.81
   H+ + Hydroxypyruvate + NADPH -> (R)-Glycerate + NADP+  (cytosol)
   Genes: UM146_12160 or UM146_17935

124. Acetyl-CoA:hexanoate-CoA transferase, EC 2.8.3.8
   Acetyl-CoA + Hexanoate (n-C6:0) -> Acetate + Hexanoyl-CoA (n-C6:0CoA)  (cytosol)
   Genes: UM146_05695 and UM146_05690

125. B-galactosidase, EC 3.2.1.23, 3.2.1.108
   H2O + Lactose -> D-Galactose + D-Glucose  (cytosol)
   Genes: lacZ

126. B-galactosidase, EC 3.2.1.23, 3.2.1.108
   H2O + Lactose -> D-Galactose + D-Glucose  (periplasm)
   Genes: UM146_06125

127. Lyxose isomerase, EC 5.3.1.-
   L-Lyxose -> L-Xylulose  (cytosol)
   Genes: UM146_19740

128. L-xylulokinase, EC 2.7.1.53
   ATP + L-Xylulose -> ADP + H+ + L-Xylulose 5-phosphate  (cytosol)
   Genes: UM146_23100 or UM146_18080

129. Malate decarboxylating oxidoreductase (decarboxylating), EC 1.1.1.83
   D-Malate + NAD+ -> CO2 + NADH + Pyruvate  (cytosol)
   Genes: dmlA

130. D-mannonate hydrolyase, EC 4.2.1.8
   D-Mannonate -> 2-Dehydro-3-deoxy-D-gluconate + H2O  (cytosol)
   Genes: UM146_22295

131. 2-Oxobutanoate formate lyase, EC 2.3.1.54
   2-Oxobutanoate + CoA -> Formate + Propanoyl-CoA  (cytosol)
   Genes: ((pflA and UM146_00760) and UM146_03820) or (pflA and UM146_00760)

132. Formyl-CoA Transferase, EC 2.8.3.16
   Formyl-CoA(4-) + Oxalate <-> Formate + Oxalyl-CoA  (cytosol)
   Genes: UM146_04730

133. Oxalyl-CoA decarboxylase, EC 4.1.1.8
   H+ + Oxalyl-CoA -> CO2 + Formyl-CoA(4-)  (cytosol)
   Genes: UM146_04735

134. Phosphoglycolate phosphatase, EC 3.1.3.18
   2-Phosphoglycolate + H2O -> Glycolate + Phosphate  (cytosol)
   Genes: UM146_16980

135. Glycolate oxidase
   Glycolate + Ubiquinone-8 -> Glyoxylate + Ubiquinol-8  (cytosol)
   Genes: UM146_01500 and glcF and glcE

136. Glycolate oxidase
   Glycolate + Menaquinone 8 -> Glyoxylate + Menaquinol 8  (cytosol)
   Genes: UM146_01500 and glcF and glcE

137. Glycolate oxidase
   2-Demethylmenaquinone 8 + Glycolate -> 2-Demethylmenaquinol 8 + Glyoxylate  (cytosol)
   Genes: UM146_01500 and glcF and glcE

138. Phytase (periplasm)
   6 H2O + Myo-Inositol hexakisphosphate -> Myo-Inositol + 6 Phosphate  (periplasm)
   Genes: UM146_12675

139. Phosphomannomutase, EC 5.4.2.8
   D-Mannose 1-phosphate <-> D-Mannose 6-phosphate  (cytosol)
   Genes: UM146_06555

140. Mannose 6-phosphate phosphatase
   H2O + D-Mannose 6-phosphate -> D-Mannose + Phosphate  (cytosol)
   Genes: UM146_13540

141. Hexokinase (D-mannose:ATP), EC 2.7.1.1, 2.7.1.7
   ATP + D-Mannose -> ADP + H+ + D-Mannose 6-phosphate  (cytosol)

142. Phosphopentomutase 2 (deoxyribose), EC 5.4.2.7
   2-Deoxy-D-ribose 1-phosphate <-> 2-Deoxy-D-ribose 5-phosphate  (cytosol)
   Genes: UM146_22675

143. Deoxyribose-phosphate aldolase, EC 4.1.2.4
   2-Deoxy-D-ribose 5-phosphate -> Acetaldehyde + Glyceraldehyde 3-phosphate  (cytosol)
   Genes: UM146_22665

144. Aldehyde dehydrogenase (acetaldehyde, NADP), EC 1.2.1.4, 1.2.1.-, 1.2.1.5
   Acetaldehyde + H2O + NADP+ -> Acetate + 2 H+ + NADPH  (cytosol)
   Genes: UM146_18100

145. Ribose 1-phosphokinase
   ATP + Alpha-D-Ribose 1-phosphate -> ADP + H+ + D-Ribose 1,5-bisphosphate  (cytosol)

146. Ribose-1,5-bisphosphokinase, EC 2.7.4.23
   ATP + D-Ribose 1,5-bisphosphate -> ADP + 5-Phospho-alpha-D-ribose 1-diphosphate  (cytosol)
   Genes: UM146_20705

147. Ribose 5-phosphate phosphatase
   H2O + Alpha-D-Ribose 5-phosphate -> Phosphate + D-Ribose  (periplasm)
   Genes: aphA

148. L-rhamnose isomerase, EC 5.3.1.14
   L-Rhamnose <-> L-Rhamnulose  (cytosol)
   Genes: UM146_19740

149. Rhamnulokinase, EC 2.7.1.5
   ATP + L-Rhamnulose -> ADP + H+ + L-Rhamnulose 1-phosphate  (cytosol)
   Genes: rhaB

150. L(+)-tartrate dehydratase, EC 4.2.1.32
   L-tartrate -> H2O + Oxaloacetate  (cytosol)
   Genes: UM146_00995 and UM146_00990

151. Taurine dioxygenase, EC 1.14.11.17
   2-Oxoglutarate + O2 + Taurine -> Aminoacetaldehyde + CO2 + H+ + Sulfite + Succinate  (cytosol)
   Genes: tauD

152. Alpha,alpha-trehalase (periplasm), EC 3.2.1.28
   H2O + Trehalose -> 2 D-Glucose  (periplasm)
   Genes: treA

153. UDP-N-acetyl-D-galactosamine pyrophosphohydrolase (periplasm), EC 3.6.1.45
   H2O + UDP-N-acetyl-D-galactosamine -> N-Acetyl-D-galactosamine 1-phosphate + 2 H+ + UMP  (periplasm)
   Genes: ushA

154. N-acetyl-D-galactosamine 1-phosphatase (periplasm), EC 3.1.3.10
   N-Acetyl-D-galactosamine 1-phosphate + H2O -> N-Acetyl-D-galactosamine + Phosphate  (periplasm)

155. UDPgalactose pyrophosphohydrolase, EC 3.6.1.45
   H2O + UDPgalactose -> Alpha-D-Galactose 1-phosphate + 2 H+ + UMP  (periplasm)
   Genes: ushA

156. D-galactose 1-phosphatase, EC 3.1.3.94
   Alpha-D-Galactose 1-phosphate + H2O -> D-Galactose + Phosphate  (periplasm)
   Genes: UM146_12605

157. UDP-N-acetyl-D-glucosamine pyrophosphohydrolase (periplasm), EC 3.6.1.45
   H2O + UDP-N-acetyl-D-glucosamine -> N-Acetyl-D-glucosamine 1-phosphate + 2 H+ + UMP  (periplasm)
   Genes: ushA

158. N-acetyl-D-glucosamine 1-phosphatase (periplasm), EC 3.1.3.10
   N-Acetyl-D-glucosamine 1-phosphate + H2O -> N-Acetyl-D-glucosamine + Phosphate  (periplasm)

159. UDPglucose pyrophosphohydrolase, EC 3.6.1.8, 3.6.1.45, 3.6.1.9
   H2O + UDPglucose -> D-Glucose 1-phosphate + 2 H+ + UMP  (periplasm)
   Genes: ushA

160. UDP-D-glucuronate pyrophosphohydrolase (periplasm)
   H2O + UDP-D-glucuronate -> D-Glucuronate 1-phosphate + 2 H+ + UMP  (periplasm)
   Genes: ushA

161. Glucuronate 1-phosphate phosphatase (periplasm)
   D-Glucuronate 1-phosphate + H2O -> D-Glucuronate + Phosphate  (periplasm)

162. Xylose isomerase, EC 5.3.1.5
   D-Xylose <-> D-Xylulose  (cytosol)
   Genes: UM146_17995

163. Xylulokinase, EC 2.7.1.17
   ATP + D-Xylulose -> ADP + H+ + D-Xylulose 5-phosphate  (cytosol)
   Genes: UM146_23100 or UM146_17990

164. Uridine hydrolase, EC 3.2.2.3
   H2O + Uridine -> D-Ribose + Uracil  (cytosol)
   Genes: rihB or rihA or UM146_22920

165. Arginine deiminase, EC 3.5.3.6
   L-Arginine + H2O -> L-Citrulline + Ammonium  (cytosol)
   Genes: UM146_21520

166. Chitobiose-6-phosphate hydrolase
   Chitobiose-6-phosphate + H2O -> N-Acetyl-D-glucosamine 6-phosphate + N-Acetyl-D-glucosamine  (cytosol)
   Genes: UM146_08480 Closed in the default model.

167. D Tagatose 1 phosphate kinase
   ATP + D-Tagatose-1-phosphate -> ADP + H+ + D-Tagatose 1,6-biphosphate  (cytosol)
   Genes: UM146_08530

168. Salicin hydrolase, EC 3.2.1.21
   H2O + Salicin -> 2-(Hydroxymethyl)phenol + D-Glucose  (cytosol)
   Genes: celA

169. Cellobiose hydrolase, EC 3.2.1.86
   Cellobiose 6 phosphate -> D-Glucose 6-phosphate + D-Glucose  (cytosol)
   Genes: celA

170. Cellobiose hydrolase, EC 3.2.1.21, 3.2.1.74
   Cellobiose -> 2 D-Glucose  (cytosol)
   Genes: celA

171. L-fucose isomerase, EC 5.3.1.3
   D Arabinose <-> D-Ribulose  (cytosol)
   Genes: fucI

172. Galactosamine-6-phosphate isomerase
   N Acetyl D galactosamine 6 phosphate -> D-Tagatose 6-phosphate  (cytosol)
   Genes: UM146_00645

Subsystem: Alternate Carbon Metabolism